MNXR199762: reaction in the MetaNetX namespace

Reaction: Delta(9)-tetrahydrocannabinolate + H(+) + O2 = cannabinolic acid + 2 H2O
Mass and charge balanced.

The same reaction in each source database:
- MetaCyc RXN-23070: Delta9-tetrahydrocannabinolate + dioxygen => cannabinolate + 2 H2O
